Indoleacetaldehyde (cpd00486) in ModelSEED biochemistry

formula C10H9NO, charge 0, mass 159.0; SMILES O=CCc1c[nH]c2ccccc12; InChIKey WHOOUMGHGSPMGR-UHFFFAOYSA-N

Synonyms: (indol-3-yl)acetaldehyde; 1H-Indole-3-acetaldehyde; 1H-indol-3-ylacetaldehyde; 1H-indole-3-acetaldehyde; 1H-indole-3-carbaldehyde; 2-(Indol-3-yl)acetaldehyde; 2-(indol-3-yl)acetaldehyde; Indole-3-acetaldehyde

KEGG C00637; MetaCyc INDOLE_ACETALDEHYDE; ChEBI 18086; BiGG id3acald

Formed in:
- H+ + Indolepyruvate <=> CO2 + Indoleacetaldehyde (rxn01450, EC 4.1.1.43, 4.1.1.74)
- H2O + O2 + Tryptamine => NH3 + H2O2 + Indoleacetaldehyde (rxn01564, EC 1.4.3.22, 1.4.3.4)
- NAD + Tryptophol <=> NADH + H+ + Indoleacetaldehyde (rxn01938, EC 1.1.1.190)
- NADP + Tryptophol <=> NADPH + H+ + Indoleacetaldehyde (rxn01939, EC 1.1.1.191, 1.1.1.2)
- Indoleacetaldehyde [inside] <=> Indoleacetaldehyde [outside] (rxn09742)
- 3-Indoleacetaldoxime => Indoleacetaldehyde (rxn15763, EC 1.7.3.-)
- O2 + L-Tryptophan + 3 H+ => H2O + CO2 + NH3 + Indoleacetaldehyde (rxn24070, EC 1.13.99.3)
- Tryptophol + NAD-P-OR-NOP <=> H+ + Indoleacetaldehyde + NADH-P-OR-NOP (rxn24107, EC 1.1.1.71)
- O2 + L-Tryptophan + H+ + Donor-H2 <=> H2O + CO2 + NH3 + Indoleacetaldehyde + Acceptor (rxn44398)
- H2O + O2 + L-Tryptophan + H+ => CO2 + NH3 + H2O2 + Indoleacetaldehyde (rxn59490)
Consumed in:
- H2O + NAD + Indoleacetaldehyde => NADH + 2 H+ + Indoleacetate (rxn01937, EC 1.2.1.3)
- 2 H2O + O2 + 2 Indoleacetaldehyde => H2O2 + 4 H+ + 2 Indoleacetate (rxn01940, EC 1.2.3.7)
- H2O + NADP + Indoleacetaldehyde => NADPH + 2 H+ + Indoleacetate (rxn09882, EC 1.2.1.5)
- H2O + NAD + Indoleacetaldehyde <=> NADH + H+ + I3A (rxn11350)
- H2O + O2 + Indoleacetaldehyde => H2O2 + H+ + Indoleacetate (rxn11964, EC 1.2.3.7)
- O2 + 2 H+ + Indoleacetaldehyde => H2O + 3-Indoleglycolaldehyde (rxn24073, EC 1.13.99.3)
- H2O + Indoleacetaldehyde + NAD-P-OR-NOP <=> 2 H+ + Indoleacetate + NADH-P-OR-NOP (rxn24106, EC 1.2.1.5)
- O2 + 2 Indoleacetaldehyde => H2O2 + 2 Indoleacetate (rxn30711)
- H2O + O2 + Indoleacetaldehyde => ADP + H2O2 + Indoleacetate (rxn31665, EC 1.2.3.7)
- O2 + Indoleacetaldehyde + Donor-H2 <=> H2O + 3-Indoleglycolaldehyde + Acceptor (rxn46168)
- H2O + O2 + Indoleacetaldehyde => H2O2 + 3-Indoleglycolaldehyde (rxn58430)
- O2 + Indoleacetaldehyde => H2O2 + 2-[(3Z)-indol-3-ylidene]acetaldehyde (rxn60123)